a cytidine in RNA + S-adenosyl-L-methionine = an N(3)-methylcytidine in RNA + S-adenosyl-L-homocysteine + H(+)
Rhea reaction RHEA:60900

Participants:
- a cytidine in RNA: GENERIC:15704; reactive part CMP residue (CHEBI:82748)
- S-adenosyl-L-methionine [S-adenosyl-L-methionine zwitterion]: CHEBI:59789; formula C15H23N6O5S, charge 1; SMILES C[S+](CC[C@H]([NH3+])C(=O)[O-])C[C@H]1O[C@@H](n2cnc3c(N)ncnc32)[C@H](O)[C@@H]1O
- an N(3)-methylcytidine in RNA: GENERIC:15705; reactive part N(3)-methylcytidine 5'-phosphate residue (CHEBI:74894)
- S-adenosyl-L-homocysteine [S-adenosyl-L-homocysteine zwitterion]: CHEBI:57856; formula C14H20N6O5S, charge 0; SMILES Nc1ncnc2c1ncn2[C@@H]1O[C@H](CSCC[C@H]([NH3+])C(=O)[O-])[C@@H](O)[C@H]1O
- H(+) [hydron]: CHEBI:15378; formula H, charge 1; SMILES [H+]
Reaction SMILES (left to right): *O[C@H]1[C@@H](O)[C@H](N2C=CC(N)=NC2=O)O[C@@H]1COP(*)(=O)[O-].C[S+](CC[C@H]([NH3+])C(=O)[O-])C[C@H]1O[C@@H](N2C=NC3=C2N=CN=C3N)[C@H](O)[C@@H]1O>>*O[C@H]1[C@@H](O)[C@H](N2C=CC(=N)N(C)C2=O)O[C@@H]1COP(*)(=O)[O-].NC1=NC=NC2=C1N=CN2[C@@H]1O[C@H](CSCC[C@H]([NH3+])C(=O)[O-])[C@@H](O)[C@H]1O.[H+]
Status: approved, chemically balanced.
General form of 2 reaction(s):
- a cytidine in tRNA + S-adenosyl-L-methionine = an N(3)-methylcytidine in tRNA + S-adenosyl-L-homocysteine + H(+) (RHEA:60908)
- a cytidine in mRNA + S-adenosyl-L-methionine = an N(3)-methylcytidine in mRNA + S-adenosyl-L-homocysteine + H(+) (RHEA:60916)
